Reaction: L-lysine (MNXM1364268) + L-isoleucine (MNXM728337) + L-tryptophan (MNXM741553) = Tryptophanyl-Isoleucyl-Lysine (MNXM744938) + 2 H2O (WATER)
Mass and charge balanced.

The same reaction in each source database:
- BiGG: L-Isoleucine + L-Lysine + L-Tryptophan = 2 H2O H2O + Tryptophanyl-Isoleucyl-Lysine

Names: Metabolism (Formation/Degradation) of TrpIleLys

Source identifiers: BiGG TRPILELYSr
MetaNetX MNXR163071
